Organism: Penicillium roqueforti

Member: Short-chain dehydrogenase/reductase prx1, gene prx1, UniProt A0A023I4F1, EC 1.1.99.-
  Function: Short-chain dehydrogenase/reductase; part of the gene cluster that mediates the biosynthesis of PR-toxin, a bicyclic sesquiterpene belonging to the eremophilane class and acting as a mycotoxin (PubMed:24239699, PubMed:27921136). The first step of the pathway is catalyzed by the aristolochene synthase which performs the cyclization of trans,trans-farnesyl diphosphate (FPP) to the bicyclic sesquiterpene aristolochene (PubMed:15186158, PubMed:24239699, PubMed:8440737). Following the formation of aristolochene, the non-oxygenated aristolochene is converted to the trioxygenated intermediate eremofortin B, via 7-epi-neopetasone (PubMed:24239699, PubMed:26274339). This conversion appears to involve three enzymes, a hydroxysterol oxidase-like enzyme, the quinone-oxidase prx3 that forms the quinone-type-structure in the bicyclic nucleus of aristolochene with the C8-oxo group and the C-3 hydroxyl group, and the P450 monooxygenase ORF6 that introduces the epoxide at the double bond between carbons 1 and 2 (PubMed:24239699, PubMed:27921136). No monoxy or dioxy-intermediates have been reported to be released to the broth, so these three early oxidative reactions may be coupled together (PubMed:24239699). Eremofortin B is further oxidized by another P450 monooxygenase, that introduces a second epoxide between carbons 7 and 11 prior to acetylation to eremofortin A by the acetyltransferase ORF8 (PubMed:16345540, PubMed:24239699, PubMed:27921136). The second epoxidation may be performed by a second P450 monooxygenase (PubMed:24239699). After the acetylation step, eremofortin A is converted to eremofortin C and then to PR-toxin (PubMed:24239699). First the conversion of eremofortin A to eremofortin C proceeds by oxidation of the side chain of the molecule at C-12 and is catalyzed by the short-chain oxidoreductase prx1 (PubMed:16345540, PubMed:24239699). The cytochrome P450 monooxygenase ORF6 is probably also involved in this step (PubMed:27921136). The primary alcohol formed at C-12 is finally oxidized by the short-chain alcohol dehydrogenase prx4 that forms PR-toxin (PubMed:16345540, PubMed:24239699).
  Evidence for the pathway: experimental (PMID:24239699, PMID:27921136)
Member: FAD-dependent monooxygenase prx3, gene prx3, UniProt A0A023I4D6, EC 1.-.-.-
  Function: FAD-dependent monooxygenase; part of the gene cluster that mediates the biosynthesis of PR-toxin, a bicyclic sesquiterpene belonging to the eremophilane class and acting as a mycotoxin (PubMed:24239699, PubMed:27921136). The first step of the pathway is catalyzed by the aristolochene synthase which performs the cyclization of trans,trans-farnesyl diphosphate (FPP) to the bicyclic sesquiterpene aristolochene (PubMed:15186158, PubMed:24239699, PubMed:8440737). Following the formation of aristolochene, the non-oxygenated aristolochene is converted to the trioxygenated intermediate eremofortin B, via 7-epi-neopetasone (PubMed:24239699, PubMed:26274339). This conversion appears to involve three enzymes, a hydroxysterol oxidase-like enzyme, the quinone-oxidase prx3 that forms the quinone-type-structure in the bicyclic nucleus of aristolochene with the C8-oxo group and the C-3 hydroxyl group, and the P450 monooxygenase ORF6 that introduces the epoxide at the double bond between carbons 1 and 2 (PubMed:24239699, PubMed:27921136). No monoxy or dioxy-intermediates have been reported to be released to the broth, so these three early oxidative reactions may be coupled together (PubMed:24239699). Eremofortin B is further oxidized by another P450 monooxygenase, that introduces a second epoxide between carbons 7 and 11 prior to acetylation to eremofortin A by the acetyltransferase ORF8 (PubMed:16345540, PubMed:24239699, PubMed:27921136). The second epoxidation may be performed by a second P450 monooxygenase (PubMed:24239699). After the acetylation step, eremofortin A is converted to eremofortin C and then to PR-toxin (PubMed:24239699). First the conversion of eremofortin A to eremofortin C proceeds by oxidation of the side chain of the molecule at C-12 and is catalyzed by the short-chain oxidoreductase prx1 (PubMed:16345540, PubMed:24239699). The cytochrome P450 monooxygenase ORF6 is probably also involved in this step (PubMed:27921136). The primary alcohol formed at C-12 is finally oxidized by the short-chain alcohol dehydrogenase prx4 that forms PR-toxin (PubMed:16345540, PubMed:24239699).
  Evidence for the pathway: experimental (PMID:24239699, PMID:27921136)
Member: Short-chain dehydrogenase/reductase prx4, gene prx4, UniProt A0A023I4C8, EC 1.1.99.-
  Location: Membrane; Single-pass membrane protein
  Function: Short-chain dehydrogenase/reductase; part of the gene cluster that mediates the biosynthesis of PR-toxin, a bicyclic sesquiterpene belonging to the eremophilane class and acting as a mycotoxin (PubMed:24239699, PubMed:27921136). The first step of the pathway is catalyzed by the aristolochene synthase which performs the cyclization of trans,trans-farnesyl diphosphate (FPP) to the bicyclic sesquiterpene aristolochene (PubMed:15186158, PubMed:24239699, PubMed:8440737). Following the formation of aristolochene, the non-oxygenated aristolochene is converted to the trioxygenated intermediate eremofortin B, via 7-epi-neopetasone (PubMed:24239699, PubMed:26274339). This conversion appears to involve three enzymes, a hydroxysterol oxidase-like enzyme, the quinone-oxidase prx3 that forms the quinone-type-structure in the bicyclic nucleus of aristolochene with the C8-oxo group and the C-3 hydroxyl group, and the P450 monooxygenase ORF6 that introduces the epoxide at the double bond between carbons 1 and 2 (PubMed:24239699, PubMed:27921136). No monoxy or dioxy-intermediates have been reported to be released to the broth, so these three early oxidative reactions may be coupled together (PubMed:24239699). Eremofortin B is further oxidized by another P450 monooxygenase, that introduces a second epoxide between carbons 7 and 11 prior to acetylation to eremofortin A by the acetyltransferase ORF8 (PubMed:16345540, PubMed:24239699, PubMed:27921136). The second epoxidation may be performed by a second P450 monooxygenase (PubMed:24239699). After the acetylation step, eremofortin A is converted to eremofortin C and then to PR-toxin (PubMed:24239699). First the conversion of eremofortin A to eremofortin C proceeds by oxidation of the side chain of the molecule at C-12 and is catalyzed by the short-chain oxidoreductase prx1 (PubMed:16345540, PubMed:24239699). The cytochrome P450 monooxygenase ORF6 is probably also involved in this step (PubMed:27921136). The primary alcohol formed at C-12 is finally oxidized by the short-chain alcohol dehydrogenase prx4 that forms PR-toxin (PubMed:16345540, PubMed:24239699).
  Evidence for the pathway: experimental (PMID:24239699, PMID:27921136)

Pathway: Sesquiterpene biosynthesis in Penicillium roqueforti.
